aluminum fluoride
Mus musculus, Comparative Toxicogenomics Database, MeSH C032311

Aluminum fluoride results in increased phosphorylation of protein:
- Cd79a, Cd79b, Lyn (PMID 8559152)
- Cd3e, Cd3g (PMID 2824607)

Interactions in context:
- Tetradecanoylphorbol Acetate inhibits the reaction [aluminum fluoride results in increased phosphorylation of CD3E protein] (PMID 2824607)
- Tetradecanoylphorbol Acetate inhibits the reaction [aluminum fluoride results in increased phosphorylation of CD3G protein] (PMID 2824607)
